Elotuzumab for the Treatment of Relapsed or Refractory Multiple Myeloma, with Special Reference to its Modes of Action and SLAMF7 Signaling
Elotuzumab for the Treatment of Relapsed or Refractory Multiple Myeloma, with Special Reference to its Modes of Action and SLAMF7 Signaling. Masafumi Taniwaki, et al. Mediterr J Hematol Infect Dis. 2018;10(1):e2018014. PMC5841936, F3

The primary mechanism of action of elotuzumab is NK cell-mediated ADCC against MM cells. Elotuzumab also directly activates NK and NKT cells, but not MM cells, by its engagement with SLAMF7. This effect results in phosphorylation of tyrosine 281 (Y281) located in ITSMs, thereby recruiting a SLAM-associated adaptor EAT-2. EAT-2 binds to the SH2 domains of PLC-g, and leads to enhanced Ca2+ influx and MAPK/Erk pathway activation, finally resulting in granule polarization and enhanced exocytosis in NK cells. Tyrosine 261 (Y261), needed for the inhibitory function of mouse SLAMF7, is conserved in human SLAMF7. NKT cells are also activated via elotuzumab binding, resulting in the accelerated secretion of IL2 and TNFa, which induces the cytotoxicity of NK cells against MM cells. Elotuzumab binds to the proximal IgC2 domain of SLAMF 7.

Candidate Homo sapiens genes, from OCR of the figure and alias matching: CSK, IFNG, IL2, C2, ELL
